Ortholog: HHV6A/B envelope glycoprotein H
KEGG ortholog K24959
Symbol: gH

Functional classification
KEGG Orthology (KO) > Brite Hierarchies > Viral protein families > Viral proteins
Viral proteins > dsDNA viruses > Human herpesvirus 6
Virus entry [br03220.html] > Viral entry protein - human receptor protein interactions

References
Liu DX et al. Identification and expression of the human herpesvirus 6 glycoprotein H and interaction with an accessory 40K glycoprotein. J Gen Virol 74 ( Pt 9):1847-57 (1993) PMID:8397282
Mori Y et al. Human herpesvirus 6 variant A glycoprotein H-glycoprotein L-glycoprotein Q complex associates with human CD46. J Virol 77:4992-9 (2003) doi:10.1128/jvi.77.8.4992-4999.2003
